SLC12A1 (solute carrier family 12 (sodium/potassium/chloride transporters), member 1)
Signalling relations curated in SPIKE. Organism: Homo sapiens.

- Interacts with: ALDOB (Y2H) [PMID 17848580]